Pathway: selenocysteinyl-tRNA(Sec) biosynthesis
Organism: Brevibacillus brevis (strain 47 / JCM 6285 / NBRC 100599)

Class: Aminoacyl-tRNA biosynthesis

Sub-pathway: L-seryl-tRNA(Sec) from L-serine and tRNA(Sec)
Step 1 of 1: Serine--tRNA ligase, gene serS (BBR47_00180), UniProt C0ZH54, EC 6.1.1.11
  tRNA(Ser) + L-serine + ATP = L-seryl-tRNA(Ser) + AMP + diphosphate + H(+) [RHEA:12292]
  tRNA(Sec) + L-serine + ATP = L-seryl-tRNA(Sec) + AMP + diphosphate + H(+) [RHEA:42580]
  Location: Cytoplasm
  Function: Catalyzes the attachment of serine to tRNA(Ser). Is also able to aminoacylate tRNA(Sec) with serine, to form the misacylated tRNA L-seryl-tRNA(Sec), which will be further converted into selenocysteinyl-tRNA(Sec).
  Evidence for the pathway: by sequence model
